Reaction class: C1a-C2a:*-*:C2c-C2y; C1b-C2x:O2b+*-*+C1y:C2b-C2x; C2b-C1y:*-C2x:C1b+C2c-C1x+C1c; C2c-C1c:*-*:C1a+C1a+C2b-C1a+C1a+C1y
KEGG reaction class RC02425 (atom-type changes at the reaction centre, the different atoms and the matched atoms)

Substrate-product pairs
* trans,trans-Farnesyl diphosphate / (-)-Germacrene D
* trans,trans-Farnesyl diphosphate / (+)-Germacrene D
* Neryl diphosphate / beta-Phellandrene

Reactions
* trans,trans-Farnesyl diphosphate <=> (-)-Germacrene D + Diphosphate (R07648)
* trans,trans-Farnesyl diphosphate <=> (+)-Germacrene D + Diphosphate (R09558)
* Neryl diphosphate <=> beta-Phellandrene + Diphosphate (R09687)

Pathways
* Sesquiterpenoid and triterpenoid biosynthesis (rn00909)

Orthologs
* germacradienol/geosmin synthase [EC:4.2.3.22 4.2.3.75 4.1.99.16] (K10187)
* (-)-germacrene D synthase [EC:4.2.3.75] (K15803)
